Compound: Tiron
KEGG compound C11159
Also called: 1,2-Dihydroxybenzene-3,5-disulfonic acid disodium salt

Properties
- Formula: C6H4O8S2. 2Na
- Exact mass: 313.9143
- Mol weight: 314.2007

Cross-references
- CAS: 149-45-1
- PubChem: 13341
- ChEBI: 9607
- NIKKAJI: J5.849A
